Relations of Homo sapiens CEP72 in Comparative Toxicogenomics Database, through Pathway Commons
Pathway Commons computed the links between genes from records about chemicals. Many just mean that two genes share a chemical or a treatment in the cited papers.

CEP72 is affected by Arsenic [PMID 18414638, 25304211]; CGP 52608 [PMID 28238834]; N(alpha)-methyl-L-tryptophan [PMID 31054353]; all-trans-retinoic acid [PMID 33167477]; bisphenol A [PMID 31601247]; calcitriol [PMID 21592394]; coumarin [PMID 35688186]; cyclosporin A [PMID 25562108]; dioxygen [PMID 26516004]; fulvestrant [PMID 31601247]; kojic acid [PMID 16595896]; paracetamol [PMID 22230336, 33387578]; quercetin [PMID 21632981]; testosterone [PMID 21592394]; valproic acid [PMID 29154799, 35594946].
CEP72 is in a complex with RORA.